Pathway: glycolysis
Organism: Haemonchus contortus (Barber pole worm)

Class: Carbohydrate degradation

Sub-pathway: D-glyceraldehyde 3-phosphate and glycerone phosphate from D-glucose
Step 3 of 4: ATP-dependent 6-phosphofructokinase, gene PFK, UniProt Q27665, EC 2.7.1.11
  beta-D-fructose 6-phosphate + ATP = beta-D-fructose 1,6-bisphosphate + ADP + H(+) [RHEA:16109]
  Cofactors: Mg(2+)
  Regulation: Allosterically activated by ADP, AMP, or fructose 2,6-bisphosphate, and allosterically inhibited by ATP or citrate.
  Location: Cytoplasm
  Function: Catalyzes the phosphorylation of D-fructose 6-phosphate to fructose 1,6-bisphosphate by ATP, the first committing step of glycolysis.
  Evidence for the pathway: by sequence model
